Organism: Homo sapiens

Regulation collected from pathway and interaction resources:
- Signalling regulators without a cited paper, each acts on [this gene product]: MAPK1 [iPTMnet]
- AR (Androgen receptor) regulates transcription of [this gene product] [HTRIdb; PMID 20610535]

Intercellular roles and location: intracellular

Target: TBC1D23
Identifier: Q9NUY8
Protein name: TBC1 domain family member 23